MNXR158424: Methylsterol Monooxygenase

Reaction: 4'-Carboxy-5'-Cholesta-8-En-3'-Ol (MNXM1092229) + NADP(+) (MNXM5) + H2O (WATER) = 4alpha-formyl-5alpha-cholest-8-en-3beta-ol (MNXM1103809) + O2 (MNXM735438) + NADPH (MNXM738702)
Not balanced or not checked.
Compounds:
- 4'-Carboxy-5'-Cholesta-8-En-3'-Ol (MNXM1092229; biggM:M00956)
- NADP(+) (MNXM5; chebi:58349), C21H25N7O17P3, charge -3, SMILES NC(=O)C1=CC=C[N+]([C@@H]2O[C@H](COP(=O)([O-])OP(=O)([O-])OC[C@H]3O[C@@H](N4C=NC5=C4N=CN=C5N)[C@H](OP(=O)([O-])[O-])[C@@H]3O)[C@@H](O)[C@H]2O)=C1
- H2O (WATER; mnx:WATER), H2O, charge 0, SMILES [H]O[H]
- 4alpha-formyl-5alpha-cholest-8-en-3beta-ol (MNXM1103809; chebi:87054), C28H46O2, charge 0, SMILES CC(C)CCC[C@@H](C)[C@H]1CC[C@H]2C3=C(CC[C@]12C)[C@@]1(C)CC[C@H](O)[C@@H](C=O)[C@@H]1CC3
- O2 (MNXM735438; chebi:15379), O2, charge 0, SMILES O=O
- NADPH (MNXM738702; chebi:57783), C21H26N7O17P3, charge -4, SMILES NC(=O)C1=CN([C@@H]2O[C@H](COP(=O)([O-])OP(=O)([O-])OC[C@H]3O[C@@H](N4C=NC5=C4N=CN=C5N)[C@H](OP(=O)([O-])[O-])[C@@H]3O)[C@@H](O)[C@H]2O)C=CC1

The same reaction in each source database:
- BiGG HMR_1550 (Methylsterol Monooxygenase): H2O H2O + Nicotinamide adenine dinucleotide phosphate + 4'-Carboxy-5'-Cholesta-8-En-3'-Ol = H+ + Nicotinamide adenine dinucleotide phosphate - reduced + O2 O2 + 4Alpha-Formyl-5Alpha-Cholesta-8-En-3Beta-Ol
